L-arginine biosynthesis in Bordetella pertussis (strain Tohama I / ATCC BAA-589 / NCTC 13251)

Class: Amino-acid biosynthesis

Sub-pathway: L-arginine from L-ornithine and carbamoyl phosphate
Step 1 of 3: Ornithine carbamoyltransferase, gene argF (BP3538), UniProt Q7VTJ8, EC 2.1.3.3
  carbamoyl phosphate + L-ornithine = L-citrulline + phosphate + H(+) [RHEA:19513]
  Location: Cytoplasm
  Evidence for the pathway: by sequence model
Step 2 of 3: Argininosuccinate synthase, gene argG (BP3537), UniProt Q7VTJ9, EC 6.3.4.5
  L-citrulline + L-aspartate + ATP = 2-(N(omega)-L-arginino)succinate + AMP + diphosphate + H(+) [RHEA:10932]
  Location: Cytoplasm
  Evidence for the pathway: by sequence model
Step 3 of 3: Argininosuccinate lyase, gene argH (BP2702), UniProt Q7VVG6, EC 4.3.2.1
  2-(N(omega)-L-arginino)succinate = fumarate + L-arginine [RHEA:24020]
  Location: Cytoplasm
  Evidence for the pathway: by sequence model

Sub-pathway: L-ornithine and N-acetyl-L-glutamate from L-glutamate and N(2)-acetyl-L-ornithine (cyclic)
Step 1 of 1: Arginine biosynthesis bifunctional protein ArgJ, gene argJ (BP3807), UniProt Q7VSW3, EC 2.3.1.35, 2.3.1.1
  N(2)-acetyl-L-ornithine + L-glutamate = N-acetyl-L-glutamate + L-ornithine [RHEA:15349]
  L-glutamate + acetyl-CoA = N-acetyl-L-glutamate + CoA + H(+) [RHEA:24292]
  Location: Cytoplasm
  Evidence for the pathway: by sequence model

Sub-pathway: N(2)-acetyl-L-ornithine from L-glutamate
Step 1 of 4: Arginine biosynthesis bifunctional protein ArgJ, gene argJ (BP3807), UniProt Q7VSW3, EC 2.3.1.35, 2.3.1.1
  N(2)-acetyl-L-ornithine + L-glutamate = N-acetyl-L-glutamate + L-ornithine [RHEA:15349]
  L-glutamate + acetyl-CoA = N-acetyl-L-glutamate + CoA + H(+) [RHEA:24292]
  Location: Cytoplasm
  Function: Catalyzes two activities which are involved in the cyclic version of arginine biosynthesis: the synthesis of N-acetylglutamate from glutamate and acetyl-CoA as the acetyl donor, and of ornithine by transacetylation between N(2)-acetylornithine and glutamate.
  Evidence for the pathway: by sequence model
Step 2 of 4: Acetylglutamate kinase, gene argB (BP0383), UniProt Q7VSM2, EC 2.7.2.8
  N-acetyl-L-glutamate + ATP = N-acetyl-L-glutamyl 5-phosphate + ADP [RHEA:14629]
  Location: Cytoplasm
  Evidence for the pathway: by sequence model
Step 3 of 4: N-acetyl-gamma-glutamyl-phosphate reductase, gene argC (BP2960), UniProt Q7VUW0, EC 1.2.1.38
  N-acetyl-L-glutamate 5-semialdehyde + phosphate + NADP(+) = N-acetyl-L-glutamyl 5-phosphate + NADPH + H(+) [RHEA:21588]
  Location: Cytoplasm
  Evidence for the pathway: by sequence model
Step 4 of 4: Acetylornithine aminotransferase 1, gene argD1 (BP3539), UniProt Q7VTJ7, EC 2.6.1.11
  N(2)-acetyl-L-ornithine + 2-oxoglutarate = N-acetyl-L-glutamate 5-semialdehyde + L-glutamate [RHEA:18049]
  Cofactors: pyridoxal 5'-phosphate
  Location: Cytoplasm
  Evidence for the pathway: by sequence model
Step 4 of 4: Acetylornithine aminotransferase 2, gene argD2 (BP0451), UniProt Q7VSH3, EC 2.6.1.11
  N(2)-acetyl-L-ornithine + 2-oxoglutarate = N-acetyl-L-glutamate 5-semialdehyde + L-glutamate [RHEA:18049]
  Cofactors: pyridoxal 5'-phosphate
  Location: Cytoplasm
  Evidence for the pathway: by sequence model
